References for The Ni2+-Co2+ Transporter (NiCoT) Family (TC 2.A.52)

Adhikary, A., S. Biswal, D. Chatterjee, and A.S. Ghosh. (2022). A NiCoT family metal transporter of (Rv2856/NicT) behaves as a drug efflux pump that facilitates cross-resistance to antibiotics. Microbiology (Reading) 168:.
Degen, O. and T. Eitinger. (2002). Substrate specificity of nickel/cobalt permeases: insights from mutants altered in transmembrane domains I and II. J. Bacteriol. 184: 3569-3577.
Degen, O., M. Kobayashi, S. Shimizu, and T. Eitinger. (1999). Selective transport of divalent cations by transition metal permeases: the Alcaligenes eutrophus HoxN and the Rhodococcus rhodochrous NhlF. Arch. Microbiol. 171: 139-145.
Deng, X., J. He, and N. He. (2013). Comparative study on Ni2+-affinity transport of nickel/cobalt permeases (NiCoTs) and the potential of recombinant Escherichia coli for Ni2+ bioaccumulation. Bioresour Technol 130: 69-74.
Eitinger, T. and B. Friedrich. (1991). Cloning, nucleotide sequence, and heterologous expression of a high-affinity nickel transport gene from Alcaligenes eutrophus. J. Biol. Chem. 266: 3222-3227.
Eitinger, T. and B. Friedrich. (1994). A topological model for the high affinity nickel transporter of Alcaligenes eutrophus. Mol. Microbiol. 12: 1025-1032.
Eitinger, T. and M.-A. Mandrand-Berthelot. (2000). Nickel transport systems in microorganisms. Arch. Microbiol. 173: 1-9.
Eitinger, T., L. Wolfram, O. Degen, and C. Anthon. (1997). A Ni2+ binding motif is the basis of high affinity transport of the Alcaligenes eutrophus nickel permease. J. Biol. Chem. 272: 17139-17144.
Eitinger, T., O. Degen, U. Böhnke, and M. Müller. (2000). Nic1p, a relative of bacterial transition metal permeases in Schizosaccharomyces pombe, provides nickel ion for urease biosynthesis. J. Biol. Chem. 275: 18029-18033.
Eitinger, T., O. Degen, U. Bohnke, and M. Muller. (2000). Nic1p, a relative of bacterial transition metal permeases in schizosaccharomyces pombe, provides nickel ion for urease biosynthesis. J. Biol. Chem. 275: 33184.
Fu, C., S. Javedan, F. Moshiri, and R.J. Maier. (1994). Bacterial genes involved in incorporation of nickel into hydrogenase enzyme. Proc. Natl. Acad. Sci. USA 91: 5099-5103.
Fulkerson, J.F., Jr. and H.L.T. Mobley. (2000). Membrane topology of the NixA nickel transporter of Helicobacter pylori: two nickel transport-specific motifs within transmembrane helices II and III. J. Bacteriol. 182: 1722-1730.
Hebbeln, P. and T. Eitinger. (2004). Heterologous production and characterization of bacterial nickel/cobalt permeases. FEMS Microbiol. Lett. 230: 129-135.
Hernandez, J.A., P.S. Micus, S.A.L. Sunga, L. Mazzei, S. Ciurli, and G. Meloni. (2024). Metal selectivity and translocation mechanism characterization in proteoliposomes of the transmembrane NiCoT transporter NixA from. Chem Sci 15: 651-665.
Iwig, J.S., J.L. Rowe, and P.T. Chivers. (2006). Nickel homeostasis in Escherichia coli - the rcnR-rcnA efflux pathway and its linkage to NikR function. Mol. Microbiol. 62: 252-262.
Komeda, H., M. Kobayashi, and S. Shimizu. (1997). A novel transporter involved in cobalt uptake. Proc. Natl. Acad. Sci. USA 94: 36-41.
Rodrigue, A., G. Effantin, and M.A. Mandrand-Berthelot. (2005). Identification of rcnA (yohM), a nickel and cobalt resistance gene in Escherichia coli. J. Bacteriol. 187: 2912-2916.
Saier, M.H., Jr., B.H. Eng, S. Fard, J. Garg, D.A. Haggerty, W.J. Hutchinson, D.L. Jack, E.C. Lai, H.J. Liu, D.P. Nusinew, A.M. Omar, S.S. Pao, I.T. Paulsen, J.A. Quan, M. Sliwinski, T.-T. Tseng, S. Wachi, and G.B. Young. (1999). Phylogenetic characterization of novel transport protein families revealed by genome analyses. Biochim. Biophys. Acta 1422: 1-56.
Wolfram, L. and P. Bauerfeind. (2002). Conserved low-affinity nickel-binding amino acids are essential for the function of the nickel permease NixA of Helicobacter pylori. J. Bacteriol. 184: 1438-1443.
Wolfram, L., B. Friedrich, and T. Eitinger. (1995). The Alcaligenes eutrophus protein HoxN mediates nickel transport in Escherichia coli. J. Bacteriol. 177: 1840-1843.
Wolfram, L., E. Haas, and P. Bauerfeind. (2006). Nickel represses the synthesis of the nickel permease NixA of Helicobacter pylori. J. Bacteriol. 188: 1245-1250.